Reaction: 2 H2O + CO2 + Succinate + Delphinidin <-> O2 + 2-Oxoglutarate + Leucodelphinidin (SABIO-RK)